A KEGG ortholog group

Functional classification:
* KEGG Orthology (KO) > Brite Hierarchies > Protein families: signaling and cellular processes > Transporters
* Transporters > Solute carrier family (SLC) > SLC5: Sodium glucose cotransporter

Name of this ortholog: solute carrier family 5 (sodium-coupled monocarboxylate transporter), member 8/12
KEGG ortholog K14388
Symbol: SLC5A8_12, SMCT

Genes in model organisms:
* Homo sapiens (human): SLC5A12, SLC5A8
* Mus musculus (house mouse): Slc5a8, Slc5a12
* Drosophila melanogaster (fruit fly): CG10444, CG32669, CG5687
* Caenorhabditis elegans (nematode): smvt-1, slc-5A12
* Rattus norvegicus (rat): Slc5a12, Slc5a8
* Danio rerio (zebrafish): slc5a8, slc5a12, slc5a8l

Cross-references:
* TC: 2.A.21.5.3 2.A.21.5.4 2.A.21.5.5

References:
* Wright EM. Glucose transport families SLC5 and SLC50. Mol Aspects Med 34:183-96 (2013) doi:10.1016/j.mam.2012.11.002
* Gopal E et al. Cloning and functional characterization of human SMCT2 (SLC5A12) and expression pattern of the transporter in kidney. Biochim Biophys Acta 1768:2690-7 (2007) doi:10.1016/j.bbamem.2007.06.031
